Pathway: isopentenyl diphosphate biosynthesis via mevalonate pathway
Organism: Saccharomyces cerevisiae (strain ATCC 204508 / S288c) (Baker's yeast)

Class: Isoprenoid biosynthesis

Sub-pathway: isopentenyl diphosphate from (R)-mevalonate
Step 1 of 3: Mevalonate kinase, gene ERG12 (YMR208W), UniProt P07277, EC 2.7.1.36
  (R)-mevalonate + ATP => (R)-5-phosphomevalonate + ADP + H(+) [RHEA:17065] PMID:1645230
  Cofactors: Mg(2+)
  Regulation: Farnesyl pyrophosphate and geranyl pyrophosphate inhibit mevalonate kinase by binding competitively at the ATP-binding site.
  Location: Cytoplasm, cytosol
  Evidence for the pathway: experimental (PMID:1645230)
Step 2 of 3: Phosphomevalonate kinase, gene ERG8 (YMR220W), UniProt P24521, EC 2.7.4.2
  (R)-5-phosphomevalonate + ATP => (R)-5-diphosphomevalonate + ADP [RHEA:16341] PMID:1846667
  Location: Cytoplasm
  Evidence for the pathway: experimental (PMID:1846667)
Step 3 of 3: Diphosphomevalonate decarboxylase, gene MVD1 (YNR043W), UniProt P32377, EC 4.1.1.33
  (R)-5-diphosphomevalonate + ATP => isopentenyl diphosphate + ADP + CO2 + phosphate [RHEA:23732] PMID:8626466
  Evidence for the pathway: experimental (PMID:8626466)
